PKC/Nedd4-2 signaling pathway regulates the activity of drug transporter hOAT1
PKC/Nedd4-2 Signaling Pathway Regulates the Cell Surface Expression of Drug Transporter hOAT1. Da Xu, et al. Drug Metab Dispos. 2017 Aug;45(8):887-895. PMC5506456, F10

Candidate Homo sapiens genes, from OCR of the figure and alias matching: PRKCD, PRKCH, SLC22A6, PRKCI, PRKCE, PRKCG, PRKCQ, C2, PRKCB, PRKCZ, NEDD4L, PRKD3, PRKCA
